cep104 (ZFIN:ZDB-GENE-060503-195)
Organism: Danio rerio
Type: Gene Ontology causal activity model

Annotated activities:
- cep104 acts causally upstream of or within cilium assembly [PMID 31412255]
- cep104 acts causally upstream of or within heart looping [PMID 31412255]
- cep104 acts causally upstream of or within cranial nerve development [PMID 31412255]